Transcription factor: BACH2 (BACH transcriptional regulator 2)
Species: Homo sapiens
Database: OmniPath curated transcription factor targets

Targets, with the resources that list them (3):
- BCL2 (BCL2 apoptosis regulator): ARACNe-GTEx, CollecTRI, DoRothEA, ExTRI, NTNU.Curated, TRRUST; PMID 18929412
- IL2 (interleukin 2): CollecTRI, CytReg, DoRothEA, ExTRI, IntAct, NTNU.Curated, TRRUST; PMID 18769450
- XBP1 (X-box binding protein 1): CollecTRI, DoRothEA, SIGNOR, TRRUST; PMID 24821775
